RHEA:59844: (+)-dehydrodiconiferyl alcohol + NADPH + H(+) = (R)-isodihydrodehydrodiconiferyl alcohol + NADP(+)

Left side:
- (+)-dehydrodiconiferyl alcohol: CHEBI:143256; formula C20H22O6, charge 0; SMILES COc1cc([C@H]2Oc3c(OC)cc(/C=C/CO)cc3[C@@H]2CO)ccc1O
- NADPH [NADPH(4−)]: CHEBI:57783; formula C21H26N7O17P3, charge -4; SMILES NC(=O)C1=CN([C@@H]2O[C@H](COP(=O)([O-])OP(=O)([O-])OC[C@H]3O[C@@H](n4cnc5c(N)ncnc54)[C@H](OP(=O)([O-])[O-])[C@@H]3O)[C@@H](O)[C@H]2O)C=CC1
- H(+) [hydron]: CHEBI:15378; formula H, charge 1; SMILES [H+]
Right side:
- (R)-isodihydrodehydrodiconiferyl alcohol: CHEBI:143260; formula C20H24O6, charge 0; SMILES COc1cc(C[C@@H](CO)c2cc(/C=C/CO)cc(OC)c2O)ccc1O
- NADP(+) [NADP(3−)]: CHEBI:58349; formula C21H25N7O17P3, charge -3; SMILES NC(=O)c1ccc[n+]([C@@H]2O[C@H](COP(=O)([O-])OP(=O)([O-])OC[C@H]3O[C@@H](n4cnc5c(N)ncnc54)[C@H](OP(=O)([O-])[O-])[C@@H]3O)[C@@H](O)[C@H]2O)c1
Reaction SMILES (left to right): COC1=C(O)C=CC([C@H]2OC3=C(/C=C(/C=C/CO)\C=C/3OC)[C@@H]2CO)=C1.NC(=O)C1=CN([C@@H]2O[C@H](COP(=O)([O-])OP(=O)([O-])OC[C@H]3O[C@@H](N4C=NC5=C4N=CN=C5N)[C@H](OP(=O)([O-])[O-])[C@@H]3O)[C@@H](O)[C@H]2O)C=CC1.[H+]>>COC1=CC(/C=C/CO)=CC([C@H](CO)CC2=CC(OC)=C(O)C=C2)=C1O.NC(=O)C1=CC=C[N+]([C@@H]2O[C@H](COP(=O)([O-])OP(=O)([O-])OC[C@H]3O[C@@H](N4C=NC5=C4N=CN=C5N)[C@H](OP(=O)([O-])[O-])[C@@H]3O)[C@@H](O)[C@H]2O)=C1
Status: approved, chemically balanced.

Enzymes curated in Swiss-Prot (7 proteins, 7 organisms):
- Arabidopsis thaliana (Mouse-ear cress): PCBER1, Phenylcoumaran benzylic ether reductase 1 (Q9T030; experimental; PMID:26601823)
- Betula pendula (European white birch) (Betula verrucosa): BETV6, Phenylcoumaran benzylic ether reductase Betv6 (Q9FUW6; experimental; PMID:11606193)
- Ginkgo biloba (Ginkgo) (Maidenhair tree): IRL1, Phenylcoumaran benzylic ether reductase IRL1 (M1T9X3; experimental; PMID:23459862)
- Nicotiana tabacum (Common tobacco): TP7, Phenylcoumaran benzylic ether reductase TP7 (B6VRE8; experimental; PMID:12369619)
- Pinus taeda (Loblolly pine): PCBER, Phenylcoumaran benzylic ether reductase PT1 (Q9LL41; experimental; PMID:10066819, PMID:12369619)
- Populus trichocarpa (Western balsam poplar) (Populus balsamifera subsp. trichocarpa): PCBER, Phenylcoumaran benzylic ether reductase POP1 (B9HRL7; experimental; PMID:10066819)
- Pyrus communis (Pear) (Pyrus domestica): PYRC5, Phenylcoumaran benzylic ether reductase Pyrc5 (O81355; experimental; PMID:11606193)

Literature: PMID:10066819, PMID:12369619
